Reaction: 2-Oxoadipate + 3-Hydroxykynurenine <-> L-2-Aminoadipate + 4-(2-Amino-3-hydroxyphenyl)-2,4-dioxobutanoate (SABIO-RK)
MetaNetX Reaction: MNXR131032

Rattus norvegicus: kynurenine---oxoglutarate transaminase (EC 2.6.1.7), Aadat (Q64602). Source: Purification, characterization and identification of rat liver mitochondrial kynurenine aminotransferase with alpha-aminoadipate aminotransferase (PMID 6830814).
  - 3-Hydroxykynurenine + 2-Oxoadipate => 4-(2-Amino-3-hydroxyphenyl)-2,4-dioxobutanoate + L-2-Aminoadipate; tissue liver; cofactor Pyridoxal phosphate; rate law Michaelis-Menten; pH 6.5, 37 °C; Km(2-Oxoadipate) 9.9e-06 ± 7e-07 M, concentration(3-Hydroxykynurenine) 0.001 M, concentration(Pyridoxal phosphate) 5e-05 M